A human signalling or metabolic network element (an asterisk marks a variant)

[Definition]
F-PP -- (DHDDS+NUS1) >> SRD5A3*

[Steps]
1. F-PP (trans, trans-Farnesyl diphosphate) is processed by (DHDDS+NUS1).
2. The mutant SRD5A3* fails to act on the product of (DHDDS+NUS1).

[Variants]
* 79644v1  SRD5A3 deficiency

[Metabolites]
* trans,trans-Farnesyl diphosphate (C00448)

[Genes]
* DHDDS; dehydrodolichyl diphosphate synthase subunit (GeneID 79947)
* NUS1; NUS1, dehydrodolichyl diphosphate synthase subunit (GeneID 116150)
* SRD5A3; steroid 5 alpha-reductase 3 (GeneID 79644)

The network described above: SRD5A3 deficiency in N-glycan precursor biosynthesis
KEGG network element N00677, Homo sapiens
Type: Variant

[Network maps]
* N-Glycan precursor biosynthesis (nt06015)

[Pathways]
* N-Glycan biosynthesis (hsa00510)
* Terpenoid backbone biosynthesis (hsa00900)

[Diseases]
* Congenital disorders of glycosylation type I (H00118)

[References]
* Cantagrel V et al. SRD5A3 is required for converting polyprenol to dolichol and is mutated in a congenital glycosylation disorder. Cell 142:203-17 (2010) doi:10.1016/j.cell.2010.06.001
